Organism: Rattus norvegicus
Source: PhosphoSitePlus regulatory sites

Modified sites with a known effect (1):
- S845 phosphorylation: RLHLNRFsVSGTATT | function: molecular association, regulation | protein binding: PPPM1A (disrupted) | PMID 14663150

Protein: Grm3 (glutamate metabotropic receptor 3)
Protein type: GPCR, family 3; Membrane protein, integral; Membrane protein, multi-pass; Receptor, GPCR
UniProt: P31422
